Paraoxon
Rattus norvegicus, Comparative Toxicogenomics Database, MeSH D010261

Paraoxon results in increased expression of protein:
- Ccl3, Csf2, Il6 (PMID 34778934)
- Bax, Casp3 (PMID 31493121)
- Slc1a2, Slc1a3 (PMID 27769869)

Paraoxon results in increased expression of mRNA:
- Slc1a2, Slc1a3 (PMID 27769869)
- Bax (PMID 28603072)
- Casp3 (PMID 31493121)
- Orm1 (PMID 17497759)

Paraoxon results in decreased activity of protein:
- Ache, Bche (PMID 12629810)
- Faah (PMID 25447325)
- Pnliprp2 (PMID 9822688)

Paraoxon results in decreased expression of mRNA:
- Bcl2, Slc1a1 (PMID 28603072)
- Chrna4, Chrnb2 (PMID 21791372)

Paraoxon results in decreased expression of protein:
- Chrna4, Chrnb2 (PMID 21791372)
- Bcl2 (PMID 31493121)
- Slc1a1 (PMID 28603072)

Paraoxon affects the expression of mRNA:
- Slc1a2, Slc1a3 (PMID 28603072)

Paraoxon affects the expression of protein:
- Slc1a2, Slc1a3 (PMID 28603072)

Paraoxon results in decreased activity of mRNA:
- Bche (PMID 19272400)

Paraoxon results in increased activity of protein:
- Casp3 (PMID 17561261)

Paraoxon results in decreased phosphorylation of protein:
- Stat3 (PMID 34778934)

Interactions in context:
- 1,4-bis(2-hydroxyiminomethylpyridinium)butane inhibits the reaction [Paraoxon results in decreased activity of ACHE protein] (PMID 23220589)
- 1,4-bis(4-hydroxyiminomethylpyridinium)butane dibromide inhibits the reaction [Paraoxon results in decreased activity of ACHE protein] (PMID 23220589)
- 1-(4-hydroxyiminomethylpyridinium)-3-(carbamoylpyridinium) propane dibromide inhibits the reaction [Paraoxon results in decreased activity of ACHE protein] (PMID 23220589)
- 1-(4-hydroxyiminomethylpyridinium)-4-(4-carbamoylpyridinium)butane inhibits the reaction [Paraoxon results in decreased activity of ACHE protein] (PMID 23220589)
- asoxime chloride inhibits the reaction [Paraoxon results in decreased activity of ACHE protein] (PMID 20971170, 23220589)
- [Atropine co-treated with Obidoxime Chloride] inhibits the reaction [Paraoxon results in decreased activity of ACHE protein] (PMID 24881594)
- N,N'-monomethylenebis(pyridiniumaldoxime) inhibits the reaction [Paraoxon results in decreased activity of ACHE protein] (PMID 20971170)
- Obidoxime Chloride inhibits the reaction [[Paraoxon co-treated with pralidoxime co-treated with Atropine] results in decreased activity of ACHE protein] (PMID 26751814)
- Obidoxime Chloride inhibits the reaction [Paraoxon results in decreased activity of ACHE protein] (PMID 20971170, 23220589)
- [Paraoxon co-treated with pralidoxime co-treated with Atropine] results in decreased activity of ACHE protein (PMID 26751814)
- pralidoxime inhibits the reaction [Paraoxon results in decreased activity of ACHE protein] (PMID 15669039, 20971170)
- Ranitidine affects the reaction [Paraoxon results in decreased activity of ACHE protein] (PMID 15669039)
- Trimedoxime inhibits the reaction [Paraoxon results in decreased activity of ACHE protein] (PMID 23220589)
- Ro 31-8220 inhibits the reaction [Paraoxon results in increased activity of CASP3 protein] (PMID 17561261)
- Atropine promotes the reaction [Mecamylamine inhibits the reaction [Paraoxon results in decreased expression of CHRNA4 mRNA]] (PMID 21791372)
- Atropine promotes the reaction [Mecamylamine inhibits the reaction [Paraoxon results in decreased expression of CHRNA4 protein]] (PMID 21791372)
- Mecamylamine inhibits the reaction [Paraoxon results in decreased expression of CHRNA4 mRNA] (PMID 21791372)
- Mecamylamine inhibits the reaction [Paraoxon results in decreased expression of CHRNA4 protein] (PMID 21791372)
- Atropine promotes the reaction [Mecamylamine inhibits the reaction [Paraoxon results in decreased expression of CHRNB2 mRNA]] (PMID 21791372)
- Atropine promotes the reaction [Mecamylamine inhibits the reaction [Paraoxon results in decreased expression of CHRNB2 protein]] (PMID 21791372)
- Mecamylamine inhibits the reaction [Paraoxon results in decreased expression of CHRNB2 mRNA] (PMID 21791372)
- Mecamylamine inhibits the reaction [Paraoxon results in decreased expression of CHRNB2 protein] (PMID 21791372)
- [Alendronate results in decreased activity of PON1 protein] which results in decreased metabolism of Paraoxon (PMID 27387541)
- [Calcium results in increased activity of PON1 protein] which results in decreased susceptibility to Paraoxon (PMID 27132127)
- [Clodronic Acid results in decreased activity of PON1 protein] which results in decreased metabolism of Paraoxon (PMID 27387541)
- [Egtazic Acid results in decreased activity of PON1 protein] which results in increased susceptibility to Paraoxon (PMID 27132127)
- Fluvastatin inhibits the reaction [PON1 protein results in increased hydrolysis of Paraoxon] (PMID 14668577)
- [Ibandronic Acid results in decreased activity of PON1 protein] which results in decreased metabolism of Paraoxon (PMID 27387541)
- [Pamidronate results in decreased activity of PON1 protein] which results in decreased metabolism of Paraoxon (PMID 27387541)
- PON1 protein results in increased hydrolysis of Paraoxon (PMID 14668577, 16052486, 22414384)
- PON1 results in decreased susceptibility to Paraoxon (PMID 11022865)
- [Risedronic Acid results in increased activity of PON1 protein] which results in increased metabolism of Paraoxon (PMID 27387541)

Effects on cell and tissue processes:
- Paraoxon affects activation of protein kinase C activity, in Cerebellar Cortex, Neurons, Cells, Cultured (PMID 17561261)
- Ro 31-8220 inhibits the reaction [Paraoxon results in increased activation of protein kinase C activity], in Cerebellar Cortex, Neurons, Cells, Cultured (PMID 17561261)
- Atropine inhibits the reaction [Paraoxon inhibits the reaction [Colforsin results in increased cAMP biosynthetic process]], in Cerebral Cortex (PMID 11835623)
- Paraoxon inhibits the reaction [Colforsin results in increased cAMP biosynthetic process], in Cerebral Cortex (PMID 11835623)
- Paraoxon results in decreased carboxylesterase activity, in Serum (PMID 33497710)
- Paraoxon results in decreased carboxylesterase activity, in Liver (PMID 33497710)
- Paraoxon results in decreased cellular metabolic process, in Lung (PMID 34778934)
- [Atropine co-treated with Obidoxime Chloride] inhibits the reaction [Paraoxon results in decreased cholinesterase activity], in Blood (PMID 27256520)
- Paraoxon results in decreased cholinesterase activity, in Blood (PMID 27256520)
- Paraoxon inhibits the reaction [Acetoxyacetylaminofluorene results in increased DNA catabolic process], in Hepatocytes, Cell Line, Tumor (PMID 6337737)
- Paraoxon promotes the reaction [N-hydroxy-2-aminofluorene results in increased DNA catabolic process], in Hepatocytes, Cell Line, Tumor (PMID 6337737)
- Atropine inhibits the reaction [Paraoxon results in increased dopamine secretion], in Corpus Striatum (PMID 30292885)
- Paraoxon results in increased dopamine secretion, in Corpus Striatum (PMID 30292885)
- Paraoxon affects glutathione metabolic process, in Lung, Intracellular Space (PMID 34778934)
- [Paraoxon affects glutathione metabolic process] which results in decreased abundance of Glutathione, in Lung, Intracellular Space (PMID 34778934)
- [Paraoxon affects glutathione metabolic process] which results in decreased abundance of Glutathione Disulfide, in Lung, Intracellular Space (PMID 34778934)
- Paraoxon inhibits the reaction [Oxotremorine results in increased G protein-coupled acetylcholine receptor signaling pathway], in Heart, Cell-Free System (PMID 11750078)
- Paraoxon results in increased positive regulation of glial cell proliferation, in Prefrontal Cortex (PMID 31493121)
- Obidoxime Chloride inhibits the reaction [[Paraoxon co-treated with pralidoxime co-treated with Atropine] results in decreased positive regulation of neuron death], in Dentate Gyrus, Neurons (PMID 26751814)
- Obidoxime Chloride inhibits the reaction [[Paraoxon co-treated with pralidoxime co-treated with Atropine] results in decreased positive regulation of neuron death], in Temporal Lobe, Neurons (PMID 26751814)
- Obidoxime Chloride inhibits the reaction [[Paraoxon co-treated with pralidoxime co-treated with Atropine] results in decreased positive regulation of neuron death], in Corticomedial Nuclear Complex, Neurons (PMID 26751814)
- Obidoxime Chloride inhibits the reaction [[Paraoxon co-treated with pralidoxime co-treated with Atropine] results in decreased positive regulation of neuron death], in Somatosensory Cortex, Neurons (PMID 26751814)
- Obidoxime Chloride inhibits the reaction [[Paraoxon co-treated with pralidoxime co-treated with Atropine] results in decreased positive regulation of neuron death], in Midline Thalamic Nuclei, Neurons (PMID 26751814)
- [Paraoxon co-treated with pralidoxime co-treated with Atropine] results in decreased positive regulation of neuron death, in Dentate Gyrus, Neurons (PMID 26751814)
- [Paraoxon co-treated with pralidoxime co-treated with Atropine] results in decreased positive regulation of neuron death, in Temporal Lobe, Neurons (PMID 26751814)
- [Paraoxon co-treated with pralidoxime co-treated with Atropine] results in decreased positive regulation of neuron death, in Corticomedial Nuclear Complex, Neurons (PMID 26751814)
- [Paraoxon co-treated with pralidoxime co-treated with Atropine] results in decreased positive regulation of neuron death, in Somatosensory Cortex, Neurons (PMID 26751814)
- [Paraoxon co-treated with pralidoxime co-treated with Atropine] results in decreased positive regulation of neuron death, in Midline Thalamic Nuclei, Neurons (PMID 26751814)
- Paraoxon results in increased positive regulation of neuron death, in Cerebellar Cortex, Neurons, Cells, Cultured (PMID 17561261)
- Paraoxon results in increased positive regulation of neuron death, in Prefrontal Cortex (PMID 31493121)
- Ro 31-8220 inhibits the reaction [Paraoxon results in increased positive regulation of neuron death], in Cerebellar Cortex, Neurons, Cells, Cultured (PMID 17561261)
- Tetradecanoylphorbol Acetate promotes the reaction [Paraoxon results in increased positive regulation of neuron death], in Cerebellar Cortex, Neurons, Cells, Cultured (PMID 17561261)
- Paraoxon inhibits the reaction [Acetylcholine results in increased vasodilation], in Lung (PMID 34778934)
